Equation: D-sorbitol + NADP(+) = keto-L-sorbose + NADPH + H(+)
Left side:
- D-sorbitol [D-glucitol]: CHEBI:17924; formula C6H14O6, charge 0; SMILES OC[C@@H](O)[C@@H](O)[C@H](O)[C@@H](O)CO
- NADP(+) [NADP(3−)]: CHEBI:58349; formula C21H25N7O17P3, charge -3; SMILES NC(=O)c1ccc[n+]([C@@H]2O[C@H](COP(=O)([O-])OP(=O)([O-])OC[C@H]3O[C@@H](n4cnc5c(N)ncnc54)[C@H](OP(=O)([O-])[O-])[C@@H]3O)[C@@H](O)[C@H]2O)c1
Right side:
- keto-L-sorbose: CHEBI:13172; formula C6H12O6, charge 0; SMILES O=C(CO)[C@@H](O)[C@H](O)[C@@H](O)CO
- NADPH [NADPH(4−)]: CHEBI:57783; formula C21H26N7O17P3, charge -4; SMILES NC(=O)C1=CN([C@@H]2O[C@H](COP(=O)([O-])OP(=O)([O-])OC[C@H]3O[C@@H](n4cnc5c(N)ncnc54)[C@H](OP(=O)([O-])[O-])[C@@H]3O)[C@@H](O)[C@H]2O)C=CC1
- H(+) [hydron]: CHEBI:15378; formula H, charge 1; SMILES [H+]
Reaction SMILES (left to right): OC[C@@H](O)[C@@H](O)[C@H](O)[C@@H](O)CO.NC(=O)C1=CC=C[N+]([C@@H]2O[C@H](COP(=O)([O-])OP(=O)([O-])OC[C@H]3O[C@@H](N4C=NC5=C4N=CN=C5N)[C@H](OP(=O)([O-])[O-])[C@@H]3O)[C@@H](O)[C@H]2O)=C1>>O=C(CO)[C@@H](O)[C@H](O)[C@@H](O)CO.NC(=O)C1=CN([C@@H]2O[C@H](COP(=O)([O-])OP(=O)([O-])OC[C@H]3O[C@@H](N4C=NC5=C4N=CN=C5N)[C@H](OP(=O)([O-])[O-])[C@@H]3O)[C@@H](O)[C@H]2O)C=CC1.[H+]
Status: approved, chemically balanced.
Specific form of: D-sorbitol + A = keto-L-sorbose + AH2 (RHEA:21320)

Enzymes curated in Swiss-Prot (1 proteins, 1 organisms):
- Candida albicans (strain SC5314 / ATCC MYA-2876) (Yeast): SOU1 (P87219; experimental; PMID:16134116)

Literature: PMID:16134116, PMID:11790761

Enzyme classification: EC 1.1.1.289, sorbose reductase
Gene Ontology function: GO:0032115 sorbose reductase activity
Cross-references: MetaCyc 1.1.1.289-RXN; KEGG R07346
Rhea entry RHEA:14609.
